Pathway figure: The regulation of miR-203 expression in differentiating normal and HPV-positive epithelia
Paper: Human Papillomaviruses Modulate Expression of MicroRNA 203 upon Epithelial Differentiation to Control Levels of p63 Proteins . Marta Melar-New, et al. J Virol. 2010 May;84(10):5212-5221. PMC2863797, F6

Caption: Model for the regulation of miR-203 expression in differentiating normal and HPV-positive epithelia. miR-203 expression is increased upon differentiation of normal keratinocytes, leading to suppression of p63 translation in suprabasal cells. In HPV-infected epithelia, E7 blocks miR-203 upregulation through the MAP kinase pathway, leading to increased levels of p63, cells remaining active in the cell cycle, and HPV genome amplification. EGF, epidermal growth factor.
